Regulon: CtsR regulon
Organism: Bacillus amyloliquefaciens FZB42
Source: RegPrecise 3
Regulator type: Transcription factor
Regulation mode: repressor
Size: 9 genes in 4 operons
Method: comparative genomics reconstruction; positions are relative to the first gene's start codon
Biological process: Heat shock response
Effector: Heat shock
Regulator family: CtsR
Regulator locus tag: RBAM_001080
Regulog: CtsR - Bacillales

Regulated operons:
- clpP. Site: TTTGACC-(3)-ATTGACC at -69 (score 0.6). Genes: clpP (RBAM_031850): ATP-dependent Clp protease proteolytic subunit (EC 3.4.21.92).
- gs14. Site: GGTAAAA-(3)-AGTCAAA at -27 (score 7.5). Genes: gs14 (RBAM_033150): General stress protein 14.
- ctsR-mcsA-mcsB-clpC-radA-yacK. Site: AGTCAAA-(3)-AGTCAAA at -38 (score 8.5). Genes: ctsR (RBAM_001080): Transcriptional repressor of class III stress genes, CtdR fsmily; mcsA (RBAM_001090): Modulator of heat shock repressor CtsR, McsA; mcsB (RBAM_001100): Tyrosine kinase McSB, modulator of heat shock repressor CtsR; clpC (RBAM_001110): class III stress response-related ATPase, AAA+ superfamily; radA (RBAM_001120): DNA repair protein RadA; yacK (RBAM_001130): DNA integrity scanning protein DisA.
- clpE. Site: AATCAAA-(3)-GGTCAAA at -85 (score 7.7). Genes: clpE (RBAM_013460): ATP-dependent Clp protease (class III stress gene).
